Organism: Homo sapiens
Source: CollecTRI2
Regulator class: DNA-binding transcription factor
Content: signed links from curated resources and from text mining of abstracts (ExTRI2); counts in brackets are statements of an increase or a decrease

Repressed targets (1):
- NOTCH2 (notch receptor 2): ExTRI2; PMID 31659254

Regulator: ZNF774 (zinc finger protein 774)
